Organism: multiple species (generic pathway)

Steps (the source gives no order; links and order are inferred where one step's product is used by another):

Step 1. State transition
Reaction: glutamine + chorismate → glutamate + 2-aminobenzoate + pyruvate
Enzyme or catalyst: Anthranilate synthase
Where:
  Anthranilate synthase: family of Aquifex aeolicus VF5 trpG, trpE; Arabidopsis thaliana ASB2, At1g24909, ASB1; Bacillus subtilis subsp. subtilis str. 168 pabA, trpE, pabB; Bacteroides thetaiotaomicron VPI-5482 BT_0531; Deinococcus radiodurans R1 = ATCC 13939 = DSM 20539 DR_1766; Escherichia coli K-12 pabA; Fusobacterium nucleatum subsp. nucleatum ATCC 25586 C7Y58_01160; Gloeobacter violaceus PCC 7421 trpG; Halobacterium salinarum NRC-1 trpE1; Leptospira interrogans serovar Lai str. 56601 pabA; Methanocaldococcus jannaschii DSM 2661 trpE; Methanosarcina acetivorans C2A trpE, trpG; Mycobacterium tuberculosis H37Rv trpE; Neurospora crassa OR74A trp-1; Pseudomonas aeruginosa PAO1 pabB, trpE; Pyrobaculum aerophilum str. IM2 PAE2460; Rhodopirellula baltica SH 1 trpG; Saccharolobus solfataricus P2 trpE; Saccharomyces cerevisiae S288C TRP3; Schizosaccharomyces pombe 972h- trp1, trp3; Streptomyces coelicolor A3(2) trpE, trpG; Synechocystis sp. PCC 6803 substr. Kazusa trpE, trpE2; Thermococcus kodakarensis KOD1 trpE; Thermotoga maritima MSB8 trpGD, trpE
Leads to: step 2

Step 2. State transition
Reaction: PRPP + 2-aminobenzoate → 5-phosphoribosyl anthranilate + PPi
Enzyme or catalyst: Anthranilate phosphoribosyl transferase
Where:
  Anthranilate phosphoribosyl transferase: family of Aquifex aeolicus VF5 aq_209, trpG, trpD; Arabidopsis thaliana ASB2, PAT1, At1g24909, AT1G70570, ASB1; Bacillus subtilis subsp. subtilis str. 168 pabA, trpD; Bacteroides thetaiotaomicron VPI-5482 trpD, BT_0531; Deinococcus radiodurans R1 = ATCC 13939 = DSM 20539 DR_1766, trpD; Escherichia coli K-12 pabA; Fusobacterium nucleatum subsp. nucleatum ATCC 25586 C7Y58_01160; Gloeobacter violaceus PCC 7421 trpD, trpG, glr1559; Leptospira interrogans serovar Lai str. 56601 pabA, trpD; Methanosarcina acetivorans C2A trpD, trpG; Neurospora crassa OR74A trp-4, trp-1; Rhodopirellula baltica SH 1 trpG, trpD; Saccharomyces cerevisiae S288C TRP4, TRP3; Schizosaccharomyces pombe 972h- trp1, trp4; Streptomyces coelicolor A3(2) SCO3851, trpD1, trpG, trpD2; Thermotoga maritima MSB8 trpGD
Leads to: step 3

Step 3. State transition
Reaction: 5-phosphoribosyl anthranilate → O-carboxyphenylamino 1-deoxyribuloose-5-phosphate
Enzyme or catalyst: Phosphribosyl anthranilate isomerase
Where:
  Phosphribosyl anthranilate isomerase: family of Aquifex aeolicus VF5 trpF; Arabidopsis thaliana PAI3, PAI2, PAI1; Bacteroides thetaiotaomicron VPI-5482 trpF; Chlamydia trachomatis D/UW-3/CX trpF; Deinococcus radiodurans R1 = ATCC 13939 = DSM 20539 trpF; Gloeobacter violaceus PCC 7421 trpF; Leptospira interrogans serovar Lai str. 56601 trpF; Methanosarcina acetivorans C2A trpF; Rhodopirellula baltica SH 1 trpF; Saccharomyces cerevisiae S288C TRP1; Thermotoga maritima MSB8 trpF
Leads to: step 4

Step 4. State transition
Reaction: O-carboxyphenylamino 1-deoxyribuloose-5-phosphate → CO2 + H2O + indole-3-glycerol phosphate
Enzyme or catalyst: Indole-3-glycerol phosphate synthase
Where:
  Indole-3-glycerol phosphate synthase: family of Aquifex aeolicus VF5 trpC; Arabidopsis thaliana MIF21.11; Bacillus subtilis subsp. subtilis str. 168 trpC; Bacteroides thetaiotaomicron VPI-5482 trpC; Deinococcus radiodurans R1 = ATCC 13939 = DSM 20539 trpC; Gloeobacter violaceus PCC 7421 trpC; Leptospira interrogans serovar Lai str. 56601 trpC; Methanosarcina acetivorans C2A trpC; Rhodopirellula baltica SH 1 trpC; Streptomyces coelicolor A3(2) trpC1, trpC2; Thermotoga maritima MSB8 trpC
Leads to: step 5

Step 5. State transition
Reaction: indole-3-glycerol phosphate → indole + G-3-P
Enzyme or catalyst: Tryptophan synthase A
Leads to: step 6

Step 6. State transition
Reaction: indole + Serine → H2O + tryptophan
Enzyme or catalyst: Tryptophan synthase B
Where:
  Tryptophan synthase B: family of Aquifex aeolicus VF5 trpB2, trpB1; Arabidopsis thaliana TSBTYPE2; Aspergillus nidulans FGSC A4 ANIA_06231; Bacillus subtilis subsp. subtilis str. 168 trpB; Chlamydia trachomatis D/UW-3/CX trpB; Chlamydomonas reinhardtii CHLRE_03g161400v5; Deinococcus radiodurans R1 = ATCC 13939 = DSM 20539 trpB; Escherichia coli K-12 trpB; Fusobacterium nucleatum subsp. nucleatum ATCC 25586 trpB; Halobacterium salinarum NRC-1 trpB; Methanocaldococcus jannaschii DSM 2661 trpB; Methanosarcina acetivorans C2A trpB2, trpB1; Mycobacterium tuberculosis H37Rv trpB; Neurospora crassa OR74A trp-3; Pseudomonas aeruginosa PAO1 trpB; Pyrobaculum aerophilum str. IM2 PAE0257, trpB; Saccharolobus solfataricus P2 trpB1, trpB2; Saccharomyces cerevisiae S288C TRP5; Schizosaccharomyces pombe 972h- trp2; Streptomyces coelicolor A3(2) trpB; Synechocystis sp. PCC 6803 substr. Kazusa trpB; Thermococcus kodakarensis KOD1 trpB1; Thermotoga maritima MSB8 trpB1, trpB2

Name of the pathway: Tryptophan biosynthesis
PANTHER Pathway P02783

The biosynthesis of the aromatic amino acid tryptophan critical for protein biosynthesis.
Website=www.biocyc.org/Ecoli/Pathways/
Reference: Biochemistry (text) Voet and Voet